APCDD1L (Homo sapiens): relations recorded in Comparative Toxicogenomics Database
This database curates links between chemicals and genes. Its gene-to-gene pairs are inferred by rule, often only because both genes are linked to the same chemical, so the cited papers may not show a direct effect.

APCDD1L has its expression controlled by TGFB1 [PMID 30165855].
APCDD1L is affected by 17beta-estradiol [PMID 30165855]; 2,2',5,5'-tetrachlorobiphenyl [PMID 36804509]; Arsenic [PMID 25304211]; Copper [PMID 24690739]; O-methyleugenol [PMID 32234424]; Resveratrol [PMID 23557933]; aflatoxin B1 [PMID 22100608, 30157460, 32234424]; aristolochic acid A [PMID 33212167]; benzo[a]pyrene [PMID 27901495, 30157460, 32234424]; benzo[e]pyrene [PMID 30157460]; bis(2-ethylhexyl) phthalate [PMID 31163220]; calcitriol [PMID 26485663]; cyclosporin A [PMID 20106945]; dexamethasone [PMID 25047013]; disulfiram [PMID 24690739]; doxorubicin [PMID 29803840]; fonofos [PMID 22847954]; hydralazine [PMID 17183730]; hydrogen peroxide [PMID 32949572]; methapyrilene [PMID 30157460]; paracetamol [PMID 29067470, 33387578]; parathion [PMID 22847954]; silicon dioxide [PMID 23806026]; sodium arsenite [PMID 25493608, 34032870]; temozolomide [PMID 31758290].
APCDD1L is affected by terbufos [PMID 22847954]; triclosan [PMID 29596926, 30510588]; valproic acid [PMID 17183730, 25979313].